FMN hydrolase / 5-amino-6-(5-phospho-D-ribitylamino)uracil phosphatase
KEGG ortholog K20862
Symbol: yigB
EC: 3.1.3.102, 3.1.3.104

[Reactions catalysed]
- FMN + H2O <=> Riboflavin + Orthophosphate (R00548)
- 5-Amino-6-(5'-phospho-D-ribitylamino)uracil + H2O <=> 5-Amino-6-(1-D-ribitylamino)uracil + Orthophosphate (R07280)

[Pathways]
- Riboflavin metabolism (map00740)
- Metabolic pathways (map01100)
- Biosynthesis of secondary metabolites (map01110)
- Biosynthesis of cofactors (map01240)

[Modules]
- Riboflavin biosynthesis, plants and bacteria, GTP => riboflavin/FMN/FAD (M00125)

[Functional classification]
- Enzymes > 3. Hydrolases > 3.1  Acting on ester bonds > 3.1.3  Phosphoric-monoester hydrolases > 3.1.3.102  FMN hydrolase
- Enzymes > 3. Hydrolases > 3.1  Acting on ester bonds > 3.1.3  Phosphoric-monoester hydrolases > 3.1.3.104  5-amino-6-(5-phospho-D-ribitylamino)uracil phosphatase

[Genes in model organisms]
- Escherichia coli K-12 MG1655: yigB
- Pseudomonas aeruginosa PAO1: PA5281

[Cross-references]
- COG: COG1011
- GO: 0090711 0043726

[References]
- Colloms SD et al. Recombination at ColE1 cer requires the Escherichia coli xerC gene product, a member of the lambda integrase family of site-specific recombinases. J Bacteriol 172:6973-80 (1990) PMID:2254268
- Kuznetsova E et al. Genome-wide analysis of substrate specificities of the Escherichia coli haloacid dehalogenase-like phosphatase family. J Biol Chem 281:36149-61 (2006) doi:10.1074/jbc.M605449200
- Haase I et al. Enzymes from the haloacid dehalogenase (HAD) superfamily catalyse the elusive dephosphorylation step of riboflavin biosynthesis. Chembiochem 14:2272-5 (2013) doi:10.1002/cbic.201300544
